Pyridoxal phosphate dependent enzymes in C. hominis genome

Organism: Cryptosporidium hominis TU502
Source: Library of Apicomplexan Metabolic Pathways (LAMP)

Enzymes:
- Serine hydroxymethyltransferase; EC Number: 2.1.2.1; Gene id: Chro.80302
- Serine hydroxymethyltransferase; EC Number: 2.1.2.1; Gene id: Chro.80306
- Cysteine desulfurase; EC Number: 2.8.1.7; Gene id: Chro.30133
- Cysteine desulfurase; EC Number: 2.8.1.7; Gene id: Chro.40346
- Phosphatidylserine decarboxylase; EC Number: 4.1.1.65; Gene id: Chro.30247
- Tryptophan synthase beta subunit; EC Number: 4.2.1.20; Gene id: Chro.50503
- Alanine racemase; EC Number: 5.1.1.1; Gene id: Chro.50329
